Relations of Homo sapiens FGF7 in Comparative Toxicogenomics Database, through Pathway Commons
Gene-to-gene relations here were derived automatically, often by joining two papers through a shared chemical. They need not mean that one gene acts on the other.

FGF7 changes the state of AKT1 [PMID 1374684, 1381348, 2466336, 2833705, 7543144, 7624799 and 115 more]; FGFR2 [PMID 1379698, 1656221, 1697263, 8622701, 11294897, 18552176 and 1 more]; MAPK1; MAPK3.
FGF7 controls expression of CD68 [PMID 35267148]; CSF2 [PMID 35267148]; ESR1; FAS; HOPX [PMID 35267148]; MUC1 [PMID 35267148]; MUC5AC [PMID 35267148]; NKX2-1 [PMID 35267148]; PLAC1; PPARG [PMID 35267148]; SCD; SFTPC [PMID 35267148]; SOX9 [PMID 35267148]; SREBF1; TTF1 [PMID 35267148].
FGF7 has its expression controlled by BMP4 [PMID 34480604]; EGF [PMID 34480604]; FGF1 [PMID 34480604]; FGF2 [PMID 34480604]; FGF9 [PMID 34480604]; HGF [PMID 34480604]; INHBA [PMID 34480604]; TNF [PMID 16173061]; TP73; WNT3A [PMID 34480604].
FGF7 has its state changed by HPSE [PMID 15769253, 17121850]; IL1B.
FGF7 is affected by 17beta-estradiol [PMID 14999240, 15271478, 19484750, 21098263, 32622090]; 2,2',5,5'-tetrachlorobiphenyl [PMID 36804509]; 2-(2-amino-3-methoxyphenyl)chromen-4-one [PMID 14656992, 15803460]; 3,3',5-triiodo-L-thyronine [PMID 15507505]; 5-azacytidine [PMID 20823114]; Arsenic Trioxide [PMID 20458559]; CHIR 99021 [PMID 34480604]; L-ascorbic acid [PMID 34480604]; L-ascorbic acid 2-phosphate [PMID 34480604]; LY294002 [PMID 16162944, 19661335]; N-acetyl-L-cysteine [PMID 26138014]; S-(1,2-dichlorovinyl)-L-cysteine [PMID 35811015]; U0126 [PMID 12574212]; XAV939 [PMID 34480604]; anthra[1,9-cd]pyrazol-6(2H)-one [PMID 15677771, 16162944]; arabinoxylan [PMID 15678371]; arotinoid acid [PMID 34480604]; azathioprine [PMID 19192274]; bis(2-chloroethyl) sulfide; boric acid [PMID 27206737]; cadmium dichloride [PMID 26138014]; cannabidiol [PMID 27918106, 31250491]; cannabinoid [PMID 31250491]; cholesterol [PMID 16162944]; cisplatin [PMID 20705681].
FGF7 is affected by cortisol [PMID 34480604]; coumarin [PMID 35688186]; cyclosporin A [PMID 15250830]; geldanamycin [PMID 14656992]; heparan sulfate; lead(0) [PMID 28903495]; lipopolysaccharide [PMID 11842940, 35811015]; loliolide [PMID 31601058]; medroxyprogesterone acetate [PMID 20843944]; methotrexate [PMID 19192274]; nifedipine [PMID 11023675]; paclitaxel [PMID 20705681]; pentanal [PMID 26079696]; quercetin [PMID 15309432]; rotenone [PMID 37394047]; sirolimus [PMID 21245298]; sodium aurothiomalate [PMID 19192274]; sunitinib [PMID 31533062]; suramin [PMID 15733146]; titanium dioxide [PMID 34973136]; valproic acid [PMID 29154799]; wortmannin [PMID 15803460].
FGF7 is in a complex with FGFR2 [PMID 15689573].